Ethylene biosynthesis via 2-oxoglutarate in Pseudomonas savastanoi pv. glycinea (Pseudomonas syringae pv. glycinea)

Class: Alkene biosynthesis

Member: 2-oxoglutarate-dependent ethylene/succinate-forming enzyme, gene efe, UniProt Q7BS32, EC 1.13.12.19, 1.14.20.7
  2-oxoglutarate + O2 + 2 H(+) = ethene + 3 CO2 + H2O [RHEA:31523]
  L-arginine + 2-oxoglutarate + O2 = guanidine + L-glutamate 5-semialdehyde + succinate + CO2 [RHEA:31535]
  Cofactors: Fe(2+)
  Function: Simultaneously catalyzes two reactions, namely formation of ethylene and of succinate from 2-oxoglutarate.
